CpG ODN 2395
Mus musculus, Comparative Toxicogenomics Database, MeSH C527702

CpG ODN 2395 results in increased expression of protein:
- Bst2, Cd274, Cd40, Cd80, Cd86 (PMID 31093508)
- Tnf (PMID 30523158)

CpG ODN 2395 results in increased secretion of protein:
- Ifna2, Il10, Il12a, Il6, Tnf (PMID 31093508)

CpG ODN 2395 results in decreased expression of protein:
- Siglech (PMID 31093508)

CpG ODN 2395 binds to protein:
- Tlr9 (PMID 31093508)

Interactions in context:
- CpG ODN 2395 results in increased expression of and results in increased secretion of GZMB protein (PMID 31093508)
- LRCH4 protein promotes the reaction [CpG ODN 2395 results in increased expression of TNF protein] (PMID 30523158)
